Retinol dehydrogenase 8 (RDH8, UniProt Q9NYR8)

Organism: Homo sapiens
EC: 1.1.1.300

Reactions catalysed:
11-cis-Retinaldehyde + NADP => Retinal + NADPH

Function:
Retinol dehydrogenase with a clear preference for NADP. Converts all-trans-retinal to all-trans-retinol. May play a role in the regeneration of visual pigment at high light intensity (By similarity).